thiamine triphosphate metabolism

Source: MetaCyc pathway diagram

Processes:
1. ATP + thiamine diphosphate => ADP + thiamine triphosphate
   catalysed by: thiamine diphosphate kinase (thiamine diphosphate kinase subunit 1, thiamine diphosphate kinase subunit 2) (needs or is activated by Mg2+)
2. H2O + thiamine triphosphate => H+ + phosphate + thiamine diphosphate

Identifier: PWY-7369
